RBP-Jkappa-Notch1 complex

Organism: Homo sapiens

Subunits:
Neurogenic locus notch homolog protein 1 (NOTCH1, UniProt P46531). Functions as a receptor for membrane-bound ligands Jagged1, Jagged2 and Delta1 to regulate cell-fate determination. Upon ligand activation through the released notch intracellular domain (NICD) it forms a transcriptional activator complex with RBP-J kappa and activates genes of the enhancer of split locus. Affects the implementation of differentiation, proliferation and apoptotic programs. May be important for normal lymphocyte function. In altered form, may contribute to transformation or progression in some T-cell neoplasms. Involved in the maturation of both CD4+ and CD8+ cells in the thymus. May be important for follicular differentiation and possibly cell fate selection within the follicle. During cerebellar development, may function as a receptor for neuronal DNER and may be involved in the differentiation of Bergmann glia
Recombining binding protein suppressor of hairless (RBPJ, UniProt Q06330). Transcriptional regulator that plays a central role in Notch signaling, a signaling pathway involved in cell-cell communication that regulates a broad spectrum of cell-fate determinations. Acts as a transcriptional repressor when it is not associated with Notch proteins. When associated with some NICD product of Notch proteins (Notch intracellular domain), it acts as a transcriptional activator that activates transcription of Notch target genes. Probably represses or activates transcription via the recruitment of chromatin remodeling complexes containing histone deacetylase or histone acetylase proteins, respectively. Specifically binds to the immunoglobulin kappa-type J segment recombination signal sequence. Binds specifically to methylated DNA.